Organism: Wolinella succinogenes (strain ATCC 29543 / DSM 1740 / CCUG 13145 / JCM 31913 / LMG 7466 / NCTC 11488 / FDC 602W) (Vibrio succinogenes)

Sub-pathway: lipid IV(A) from (3R)-3-hydroxytetradecanoyl-[acyl-carrier-protein] and UDP-N-acetyl-alpha-D-glucosamine
Step 2 of 6: UDP-3-O-acyl-N-acetylglucosamine deacetylase, gene lpxC (WS2013), UniProt Q7M7X7, EC 3.5.1.108
  a UDP-3-O-[(3R)-3-hydroxyacyl]-N-acetyl-alpha-D-glucosamine + H2O = a UDP-3-O-[(3R)-3-hydroxyacyl]-alpha-D-glucosamine + acetate [RHEA:67816]
  Cofactors: Zn(2+)
  Function: Catalyzes the hydrolysis of UDP-3-O-myristoyl-N-acetylglucosamine to form UDP-3-O-myristoylglucosamine and acetate, the committed step in lipid A biosynthesis.
  Evidence for the pathway: by sequence model
Step 6 of 6: Tetraacyldisaccharide 4'-kinase, gene lpxK (WS0204), UniProt Q7MSR3, EC 2.7.1.130
  a lipid A disaccharide + ATP = a lipid IVA + ADP + H(+) [RHEA:67840]
  Evidence for the pathway: by sequence model

Pathway: lipid IV(A) biosynthesis (glycolipid biosynthesis) in Wolinella succinogenes (strain ATCC 29543 / DSM 1740 / CCUG 13145 / JCM 31913 / LMG 7466 / NCTC 11488 / FDC 602W) (Vibrio succinogenes).
